Curated chemical-gene interactions, Comparative Toxicogenomics Database
Organism: Rattus norvegicus

Effects on cell and tissue processes:
- the compound results in increased endopeptidase activity, in Ear (PMID 19422381)
- methylprednisolone aceponate inhibits the reaction [the compound results in increased endopeptidase activity], in Ear (PMID 19422381)
- R-1,1,1-trifluoro-4-(5-fluoro-2,3-dihydrobenzofuran-7-yl)-4-methyl-2-(((2-methyl-5-quinolyl)amino)methyl)pentan-2-ol inhibits the reaction [the compound results in increased endopeptidase activity], in Ear (PMID 19422381)
- the compound results in increased leukocyte migration involved in inflammatory response, in Ear (PMID 19422381)
- methylprednisolone aceponate inhibits the reaction [the compound results in increased leukocyte migration involved in inflammatory response], in Ear (PMID 19422381)
- R-1,1,1-trifluoro-4-(5-fluoro-2,3-dihydrobenzofuran-7-yl)-4-methyl-2-(((2-methyl-5-quinolyl)amino)methyl)pentan-2-ol inhibits the reaction [the compound results in increased leukocyte migration involved in inflammatory response], in Ear (PMID 19422381)

Compound: Croton Oil (MeSH D003436)
